# MEP1B
Type: protein
Organism: Homo sapiens
Identifier: Q16820
Protein name: Meprin A subunit beta

Curated causal relations that act on it:
1. PRKCA (Protein kinase C alpha type) down-regulates the quantity of MEP1B by phosphorylation at Ser687 (KKYRERMsSNRPNLT).
  Evidence (PMID 12941954; Chlorocebus aethiops, COS-1 cell): These findings suggest that activation of a protein kinase, presumably PKC, mediates PMA-induced hmeprinβ shedding. By labeling COS-1 cells transfected with mutant constructs lacking the potential phosphorylation sites, we identified Ser687 as the main 32P-acceptor. These data provide evidence that the cytoplasmic domain of hmeprinβ can function as a PKC substrate.
2. PRKCB (Protein kinase C beta type) down-regulates the quantity of MEP1B by phosphorylation at Ser687 (KKYRERMsSNRPNLT).
  Evidence (PMID 12941954; Chlorocebus aethiops): These findings suggest that activation of a protein kinase, presumably PKC, mediates PMA-induced hmeprinβ shedding. By labeling COS-1 cells transfected with mutant constructs lacking the potential phosphorylation sites, we identified Ser687 as the main 32P-acceptor. These data provide evidence that the cytoplasmic domain of hmeprinβ can function as a PKC substrate.
3. PRKCD (Protein kinase C delta type) down-regulates the quantity of MEP1B by phosphorylation at Ser687 (KKYRERMsSNRPNLT).
  Evidence (PMID 12941954; Chlorocebus aethiops, COS-1 cell): These findings suggest that activation of a protein kinase, presumably PKC, mediates PMA-induced hmeprinβ shedding. By labeling COS-1 cells transfected with mutant constructs lacking the potential phosphorylation sites, we identified Ser687 as the main 32P-acceptor. These data provide evidence that the cytoplasmic domain of hmeprinβ can function as a PKC substrate.